Curated model of A. baumannii AB5075 (BioModels MODEL2406250009): Phenylalanine metabolism
Organism: Acinetobacter baumannii AB5075
9 reactions and 14 genes.
The model assigns no subsystems; reactions are grouped by the KEGG pathway of their KEGG reaction, so a group may be only a fragment of its pathway.

1. 4-Coumarate:Coa Ligase (AMP-Forming) (4CMCOAS), EC 6.2.1.12
   ATP + CoA + Trans 4 Hydroxycinnamate → AMP + Diphosphate + P coumaroyl CoA  (cytosol)
   Genes: ABUW_2780

2. 3-hydroxyadipyl-CoA dehydrogenase (NAD+) (HADPCOADH3), EC 1.1.1.35, 1.1.1.157
   (3S)-3-Hydroxyadipyl-CoA + NAD+ ⇌ H+ + NADH + 3-Oxoadipyl-CoA  (cytosol)
   Genes: ABUW_2528

3. 3-oxoadipyl-CoA thiolase (3OXCOAT), EC 2.3.1.174, 2.3.1.16
   CoA + 3-Oxoadipyl-CoA → Acetyl-CoA + Succinyl-CoA  (cytosol)
   Genes: ABUW_1872 or ABUW_2527

4. Phenethylamine oxidase (PEAMNOpp), EC 1.4.3.6, 1.4.3.21, 1.4.3.22, 1.4.3.4
   H2O + O2 + Phenethylamine → Hydrogen peroxide + Ammonium + Phenylacetaldehyde  (periplasm)
   Genes: ABUW_1867

5. Phenylalanine transaminase (PHETA1), EC 2.6.1.9, 2.6.1.1, 2.6.1.5, 2.6.1.57
   2-Oxoglutarate + L-Phenylalanine ⇌ L-Glutamate + Phenylpyruvate  (cytosol)
   Genes: ABUW_3680 or ABUW_1043 or ABUW_0202 or ABUW_0110 or ABUW_0587 or ABUW_1715 or ABUW_3810

6. L-Phenylalanine carboxy-lyase (PHYCBOXL), EC 4.1.1.53, 4.1.1.28
   H+ + L-Phenylalanine → CO2 + Phenethylamine  (cytosol)

7. Phenethylamine oxidase (PEAMNO), EC 1.4.3.6, 1.4.3.21, 1.4.3.22, 1.4.3.4
   H2O + O2 + Phenethylamine → Hydrogen peroxide + Ammonium + Phenylacetaldehyde  (cytosol)
   Genes: ABUW_1867

8. Aldehyde dehydrogenase (phenylacetaldehyde, NAD) (ALDD19xr), EC 1.2.1.5, 1.2.1.39
   H2O + NAD+ + Phenylacetaldehyde ⇌ 2 H+ + NADH + Phenylacetic acid  (cytosol)
   Genes: ABUW_1869

9. Phenylacetate-CoA ligase (PACCOAL), EC 6.2.1.30
   ATP + CoA + Phenylacetic acid → AMP + Phenylacetyl-CoA + Diphosphate  (cytosol)
   Genes: ABUW_2526